VPS38 (SGD:S000004352)
Organism: Saccharomyces cerevisiae S288C
Type: Gene Ontology causal activity model

Annotated activities:
- VPS38 has no recorded molecular function [GO_REF:0000015]
- VPS38 acts in macroautophagy (part of cellular response to potassium ion starvation) [PMID 32788210]
- VPS38 acts in late endosome to vacuole transport [PMID 11157979]
Other statements:
- VPS38 (located in fungal-type vacuole membrane) [PMID 19001347]
- VPS38 (part of phosphatidylinositol 3-kinase complex, class III, type II) [PMID 11157979]